Relations of Homo sapiens L-cysteinylglycine zwitterion in HumanCyc, through Pathway Commons
These relations were computed from reaction records, so a cited paper may support only one of the underlying steps.

L-cysteinylglycine zwitterion is produced from (2S,4S)-hypoglycin A.